Transforming Growth Factor beta1
Homo sapiens, Comparative Toxicogenomics Database, MeSH D053773

Transforming Growth Factor beta1 results in increased expression of protein:
- ACTA2, CDH2, ERN1, RACK1 (PMID 36581200)

Transforming Growth Factor beta1 results in increased phosphorylation of protein:
- SMAD3 (PMID 36581200)

Interactions in context:
- Azithromycin inhibits the reaction [Transforming Growth Factor beta1 results in increased expression of ACTA2 protein] (PMID 36581200)
- Azithromycin inhibits the reaction [Transforming Growth Factor beta1 results in increased expression of CDH2 protein] (PMID 36581200)
- Azithromycin inhibits the reaction [Transforming Growth Factor beta1 results in increased expression of RACK1 protein] (PMID 36581200)
- Azithromycin inhibits the reaction [Transforming Growth Factor beta1 results in increased phosphorylation of SMAD3 protein] (PMID 36581200)

Effects on cell and tissue processes:
- Azithromycin inhibits the reaction [Transforming Growth Factor beta1 results in increased positive regulation of epithelial to mesenchymal transition], in Bronchi (PMID 36581200)
- Transforming Growth Factor beta1 results in increased positive regulation of epithelial to mesenchymal transition, in Bronchi (PMID 36581200)
- Azithromycin inhibits the reaction [Transforming Growth Factor beta1 results in increased positive regulation of wound healing], in Bronchi (PMID 36581200)
- Transforming Growth Factor beta1 results in increased positive regulation of wound healing, in Bronchi (PMID 36581200)
